SYSTEMIC LUPUS ERYTHEMATOSUS 16
Organism: Homo sapiens
Source: DisGeNet, disease

Members (5):
C1QA, C4A, DNASE1, DNASE1L3, PRKCD